Pathway figure: Ingenuity pathway analysis of GH signaling after hepatectomy
Paper: SOCS2 Balances Metabolic and Restorative Requirements during Liver Regeneration. Ryota Masuzaki, et al. J Biol Chem. 2016 Feb 12;291(7):3346-3358. PMC4751379, F8
Automatic matches of the figure's words to Homo sapiens gene names (unchecked): IGF2, IGF1, IRS1, SOCS1, STAT3, SOCS2, PDK1, SOCS3, SOCS4, STAT1, SOCS7, SRF, ELK1, CEBPA, A2M, JAK2

Caption: Ingenuity pathway analysis of GH signaling after hepatectomy. A and B, 36 h after hepatectomy, compared with WT mice (A), Socs2-null mice (B) demonstrate increased STAT3 mRNA levels (red) and predicted activation of STAT family proteins and downstream targets. Overall GH signaling is decreased after hepatectomy in WT mice 36 h after hepatectomy compared with pre-hepatectomy values.
